Dibutyryl Cyclic GMP
Homo sapiens, Comparative Toxicogenomics Database, MeSH D003995

Dibutyryl Cyclic GMP results in increased secretion of protein:
- RS1 (PMID 21738583)
